# BRF2 (BRF2 general transcription factor IIIB subunit)

Organism: Homo sapiens
Source: CollecTRI2
Regulator class: DNA-binding transcription factor
Content: signed links from curated resources and from text mining of abstracts (ExTRI2); counts in brackets are statements of an increase or a decrease

Activated targets (8):
- AKT1 (AKT serine/threonine kinase 1): ExTRI2; PMID 32705258
- APOB (apolipoprotein B): ExTRI2 (2 up, 0 down); PMID 1620125, 9020796
- BCL2 (BCL2 apoptosis regulator): ExTRI2; PMID 32705258
- CDH1 (cadherin 1): ExTRI2; PMID 32705258
- CDH2 (cadherin 2): ExTRI2; PMID 32705258
- EGFR (epidermal growth factor receptor): ExTRI2; PMID 32705258
- HSPA5 (heat shock protein family A (Hsp70) member 5): ExTRI2; PMID 33453679
- SNAI1 (snail family transcriptional repressor 1): ExTRI2; PMID 32705258

Repressed targets (1):
- BAX (BCL2 associated X, apoptosis regulator): ExTRI2; PMID 32705258

Targets with no sign in the literature, given a positive sign by the database's default rules (1):
- LGALS8 (galectin 8): ExTRI2; PMID 34439592
